One subsystem of Irani2015 - Genome-scale metabolic model of P.pastoris N-glycosylation (BioModels BIOMD0000001096), a genome-scale metabolic model of Komagataella pastoris: 17 reactions and 6 genes.

1. 5,6,7,8-Tetrahydrofolate:NAD+ oxidoreductase
   NAD+_C21H27N7O14P2 + Tetrahydrofolate_C19H23N7O6 <=> NADH_C21H29N7O14P2 + H+_H + Dihydrofolate_C19H21N7O6  (cytosol)
   Genes: PAS_chr1-4_0697

2. 5,6,7,8-Tetrahydrofolate:NADP+ oxidoreductase
   NADP+_C21H28N7O17P3 + Tetrahydrofolate_C19H23N7O6 <=> H+_H + NADPH_C21H30N7O17P3 + Dihydrofolate_C19H21N7O6  (cytosol)
   Genes: PAS_chr1-4_0697

3. chorismate:L-glutamine aminotransferase
   L-Glutamine_C5H10N2O3 + Chorismate_C10H10O6 => L-Glutamate_C5H9NO4 + 4-Amino-4-deoxychorismate_C10H11NO5  (cytosol)
   Genes: PAS_chr2-2_0075

4. 7,8-dihydropteroate:L-glutamate ligase (ADP-forming)
   ATP_C10H16N5O13P3 + L-Glutamate_C5H9NO4 + Dihydropteroate_C14H14N6O3 => ADP_C10H15N5O10P2 + Orthophosphate_H3O4P + Dihydrofolate_C19H21N7O6  (cytosol)
   Genes: (PAS_chr1-4_0009) or (PAS_chr4_0196)

5. Tetrahydrofolate:L-glutamate gamma-ligase (ADP-forming)
   ATP_C10H16N5O13P3 + L-Glutamate_C5H9NO4 + Tetrahydrofolate_C19H23N7O6 <=> ADP_C10H15N5O10P2 + Orthophosphate_H3O4P + Tetrahydrofolyl-[Glu](2)_C24H30N8O9  (cytosol)
   Genes: PAS_chr4_0196

6. 4-amino-4-deoxychorismate pyruvate-lyase
   4-Amino-4-deoxychorismate_C10H11NO5 => Pyruvate_C3H4O3 + 4-Aminobenzoate_C7H7NO2  (cytosol)

7. 2-Amino-4-hydroxy-6-hydroxymethyl-7,8-dihydropteridine:4-
   2-Amino-4-hydroxy-6-hydroxymethyl-7,8-dihydropteridine_C7H9N5O2 + 4-Aminobenzoate_C7H7NO2 => H2O_H2O + Dihydropteroate_C14H14N6O3  (cytosol)
   Genes: PAS_chr2-2_0302

8. 2-Amino-4-hydroxy-6-(erythro-1,2,3-trihydroxypropyl)
   3 H2O_H2O + 2-Amino-4-hydroxy-6-(erythro-1,2,3-trihydroxypropyl)dihydropteridine triphosphate_C9H16N5O13P3 => 3 Orthophosphate_H3O4P + 2-Amino-4-hydroxy-6-(D-erythro-1,2,3-trihydroxypropyl)-7,8- dihydropteridine_C9H13N5O4  (cytosol)

9. 2-Amino-4-hydroxy-6-(D-erythro-1,2,3-trihydroxypropyl)-7,8-
   2-Amino-4-hydroxy-6-(D-erythro-1,2,3-trihydroxypropyl)-7,8- dihydropteridine_C9H13N5O4 => Glycolaldehyde_C2H4O2 + 2-Amino-4-hydroxy-6-hydroxymethyl-7,8-dihydropteridine_C7H9N5O2  (cytosol)
   Genes: PAS_chr2-2_0302

10. ATP:2-amino-4-hydroxy-6-hydroxymethyl-7,8-dihydropteridine
   ATP_C10H16N5O13P3 + 2-Amino-4-hydroxy-6-hydroxymethyl-7,8-dihydropteridine_C7H9N5O2 => AMP_C10H14N5O7P + 2-Amino-7,8-dihydro-4-hydroxy-6-(diphosphooxymethyl)pteridine_C7H11N5O8P2  (cytosol)
   Genes: PAS_chr2-2_0302

11. 2-Amino-4-hydroxy-6-hydroxymethyl-7,8-dihydropteridine-
   4-Aminobenzoate_C7H7NO2 + 2-Amino-7,8-dihydro-4-hydroxy-6-(diphosphooxymethyl)pteridine_C7H11N5O8P2 => Diphosphate_H4O7P2 + Dihydropteroate_C14H14N6O3  (cytosol)
   Genes: PAS_chr2-2_0302

12. GTP 8,9-hydrolase
   H2O_H2O + GTP_C10H16N5O14P3 => Formamidopyrimidine nucleoside triphosphate_C10H18N5O15P3  (cytosol)
   Genes: PAS_chr1-1_0062

13. formamidopyrimidine nucleoside triphosphate amidohydrolase
   H2O_H2O + Formamidopyrimidine nucleoside triphosphate_C10H18N5O15P3 => Formate_CH2O2 + 2,5-Diaminopyrimidine nucleoside triphosphate_C9H18N5O14P3  (cytosol)
   Genes: PAS_chr1-1_0062

14. 2,5-Diaminopyrimidine nucleoside triphosphate mutase
   2,5-Diaminopyrimidine nucleoside triphosphate_C9H18N5O14P3 => 2,5-Diamino-6-(5'-triphosphoryl-3',4'-trihydroxy-2'-oxopentyl)-amino-4-oxopyrimidine  (cytosol)
   Genes: PAS_chr1-1_0062

15. 2-Amino-4-hydroxy-6-(erythro-1,2,3-trihydroxypropyl) dihydropteridine triphosphate hydrolase
   2,5-Diamino-6-(5'-triphosphoryl-3',4'-trihydroxy-2'-oxopentyl)-amino-4-oxopyrimidine => H2O_H2O + 2-Amino-4-hydroxy-6-(erythro-1,2,3-trihydroxypropyl)dihydropteridine triphosphate_C9H16N5O13P3  (cytosol)
   Genes: PAS_chr1-1_0062

16. 5,6,7,8-Tetrahydrofolate:NADP+ oxidoreductase
   2 H+_H + 2 NADH_C21H29N7O14P2 + Folate_C19H19N7O6 => 2 NAD+_C21H27N7O14P2 + Tetrahydrofolate_C19H23N7O6  (mitochondrion)
   Genes: PAS_chr1-4_0697

17. Dihydrofolate:NAD+ oxidoreductase
   NAD+_C21H27N7O14P2 + Dihydrofolate_C19H21N7O6 <=> H+_H + NADH_C21H29N7O14P2 + Folate_C19H19N7O6  (mitochondrion)
   Genes: PAS_chr1-4_0697

Subsystem: Folate biosynthesis